OBSL1: innate immunity interactions
Curated in InnateDB. Organism: Homo sapiens.

- Complex of 10 interactors (physical association). anti tag coimmunoprecipitation, epithelial cell, embryonic kidney cell line, PMID 21903422